Automatic matches of the figure's words to Homo sapiens gene names (unchecked): GCLM, PHGDH, SHMT2, COXFA4L2, SOD2, SLC7A11

Caption: HIF-mediated suppression of ROS. Hypoxia stimulates ROS production, which can damage macromolecules such as proteins, lipids and DNA. HIF signalling upregulates synthesis of the antioxidant tripeptide glutathione by multiple means. HIF upregulates expression of the rate-limiting enzyme in glutathione (GSH) synthesis, GCLM, as well as proteins which increase the cellular levels of the three constituent amino acids of glutathione. Cysteine import is increased by upregulation of SLC7A11, while glutamate synthesis is increased by upregulation of GLS1. Glycine synthesis is increased by increased serine metabolism, first by its synthesis from glycolysis-derived 3-PG, via HIF-dependent upregulation of PHGDH, and second through its conversion to glycine via upregulation of the folate cycle enzyme SHMT2. The folate cycle also produces NADPH, which is utilised by GR to recycle glutathione disulphide (GSSG) to the ROS scavenging GSH. HIF signalling also upregulates the expression of SOD2, a mitochondrial enzyme capable of converting the superoxide free radical to H2O2. Subunit switching is another way the HIF pathway reduces ROS production is also reduced by HIF-mediated subunit switching of the ETC complexes. The HIFs upregulate expression of an alternative subunit of CI (I), NDUFAL2 which produces less ROS than isoform 1. Similarly, HIFs upregulate an alternative subunit of CIV (IV), COX4-2 which produces less ROS, as well as LON, which degrades isoform 2 (COX4-1)
Paper: Exploring the molecular interface between hypoxia-inducible factor signalling and mitochondria. Luke W. Thomas, et al. Cell Mol Life Sci. 2019;76(9):1759-1777. PMC6453877, Fig. 3
Pathway figure: HIF-mediated suppression of ROS
